Retn: innate immunity interactions
Curated in InnateDB. Organism: Mus musculus.

Retn interacts with Cebpa (physical association; Retn dna). chromatin immunoprecipitation assay, fibroblast, embryonic fibroblast cell line, PMID 16461934
Retn interacts with Cebpb (physical association; Retn dna). chromatin immunoprecipitation assay, fibroblast, embryonic fibroblast cell line, PMID 20179325; chromatin immunoprecipitation assay, fibroblast, embryonic fibroblast cell line, PMID 16461934
Retn interacts with Cebpd (physical association; Retn dna). chromatin immunoprecipitation assay, fibroblast, embryonic fibroblast cell line, PMID 16461934
Retn interacts with Foxo1 (physical association; Retn dna). chromatin immunoprecipitation assay, fibroblast, embryonic fibroblast cell line, PMID 24291305
Retn physically interacts with FOXO1 (physical interaction; Retn dna). electrophoretic mobility shift assay, PMID 24291305